Relations of Homo sapiens CHSY3 in Comparative Toxicogenomics Database, through Pathway Commons
Gene-to-gene relations here were derived automatically, often by joining two papers through a shared chemical. They need not mean that one gene acts on the other.

CHSY3 has its expression controlled by NOG [PMID 27188386].
CHSY3 has its state changed by CXCL8 [PMID 25435355, 28238931]; HSPA1A [PMID 25435355, 31730894].
CHSY3 is affected by 17beta-estradiol [PMID 20660070]; 4,4'-sulfonyldiphenol [PMID 31601247]; S-(1,2-dichlorovinyl)-L-cysteine [PMID 35811015]; aristolochic acid A [PMID 33212167]; benzo[a]pyrene [PMID 25435355, 27901495]; bisphenol A [PMID 25181051, 29275510, 31601247, 33376534]; butanal [PMID 26079696]; dorsomorphin [PMID 27188386]; doxorubicin [PMID 29803840]; lipopolysaccharide [PMID 35811015]; paracetamol [PMID 26690555, 29067470, 33387578]; progesterone [PMID 20660070, 20864642]; sodium arsenite [PMID 25879800]; sunitinib [PMID 31533062]; temozolomide [PMID 31758290]; trichostatin A [PMID 24935251]; valproic acid [PMID 23179753, 24383497, 24935251, 25979313, 26272509, 27188386 and 2 more].